Organism: Leptospira interrogans serogroup Icterohaemorrhagiae serovar Lai (strain 56601)

Sub-pathway: L-valine from pyruvate
Step 2 of 4: Ketol-acid reductoisomerase (NADP(+)), gene ilvC (LA_4242), UniProt Q8EYH2, EC 1.1.1.86
  (2R)-2,3-dihydroxy-3-methylbutanoate + NADP(+) = (2S)-2-acetolactate + NADPH + H(+) [RHEA:22068]
  (2R,3R)-2,3-dihydroxy-3-methylpentanoate + NADP(+) = (S)-2-ethyl-2-hydroxy-3-oxobutanoate + NADPH + H(+) [RHEA:13493]
  Cofactors: Mg(2+)
  Evidence for the pathway: by sequence model
Step 3 of 4: Dihydroxy-acid dehydratase, gene ilvD (LA_2959), UniProt Q8F219, EC 4.2.1.9
  (2R)-2,3-dihydroxy-3-methylbutanoate => 3-methyl-2-oxobutanoate + H2O [RHEA:24809]
  (2R,3R)-2,3-dihydroxy-3-methylpentanoate => (S)-3-methyl-2-oxopentanoate + H2O [RHEA:27694]
  Cofactors: [2Fe-2S] cluster, Mg(2+)
  Function: Functions in the biosynthesis of branched-chain amino acids. Catalyzes the dehydration of (2R,3R)-2,3-dihydroxy-3-methylpentanoate (2,3-dihydroxy-3-methylvalerate) into 2-oxo-3-methylpentanoate (2-oxo-3-methylvalerate) and of (2R)-2,3-dihydroxy-3-methylbutanoate (2,3-dihydroxyisovalerate) into 2-oxo-3-methylbutanoate (2-oxoisovalerate), the penultimate precursor to L-isoleucine and L-valine, respectively.
  Evidence for the pathway: by sequence model

Pathway: L-valine biosynthesis (amino-acid biosynthesis) in Leptospira interrogans serogroup Icterohaemorrhagiae serovar Lai (strain 56601).
